3-O-[N-acetyl-alpha-D-galactosaminyl]-L-seryl-[protein] (cpd42375) in ModelSEED biochemistry

Formed in:
- UDP-GalNAc + L-seryl-[protein] <=> UDP + H+ + 3-O-[N-acetyl-alpha-D-galactosaminyl]-L-seryl-[protein] (rxn49582)
Consumed in:
- UDP-N-acetylglucosamine + 3-O-[N-acetyl-alpha-D-galactosaminyl]-L-seryl-[protein] <=> UDP + H+ + 3-O-[N-acetyl-beta-D-glucosaminyl-(1->3)-N-acetyl-alpha-D-galactosaminyl]-L-seryl-[protein] (rxn52365)
- UDP-D-galactopyranose + 3-O-[N-acetyl-alpha-D-galactosaminyl]-L-seryl-[protein] <=> UDP + H+ + O(3)-[beta-D-galactosyl-(1->3)-N-acetyl-alpha-D-galactosaminyl]-L-seryl-[protein] (rxn54046)